# abrB regulon

Organism: Bacillus subtilis subsp. subtilis str. 168
Source: Abasy Atlas

Activated targets (23):
- gmuE (BSU05860), fructokinase: weak evidence
- rbsA (BSU35940), ribose import ATP-binding protein RbsA: weak evidence
- rbsC (BSU35950), ribose transport system permease RbsC: weak evidence
- rbsB (BSU35960), D-ribose-binding protein: weak evidence
- rbsD (BSU35930), D-ribose pyranase: weak evidence
- amyE (BSU03040), alpha-amylase: weak evidence
- gmuC (BSU05830), PTS system oligo-beta-mannoside transporter subunit IIC: weak evidence
- gntK (BSU40060), gluconokinase: weak evidence
- gntZ (BSU40080), 6-phosphogluconate dehydrogenase: weak evidence
- gntR (BSU40050), gluconate operon transcriptional repressor: weak evidence
- gntP (BSU40070), gluconate permease: weak evidence
- rbsR (BSU35910), ribose operon repressor: weak evidence
- rbsK (BSU35920), ribokinase: weak evidence
- hpr (BSU09990), MarR family transcriptional regulator: weak evidence
- gmuB (BSU05810), PTS system oligo-beta-mannoside transporter subunit IIB: weak evidence
- gmuA (BSU05820), PTS system oligo-beta-mannoside transporter subunit IIA: weak evidence
- gmuG (BSU05880), mannan endo-1,4-beta-mannosidase: weak evidence
- gmuF (BSU05870), mannose-6-phosphate isomerase GmuF: weak evidence
- gmuD (BSU05840), 6-phospho-beta-glucosidase GmuD: weak evidence
- gmuR (BSU05850), GntR family transcriptional regulator: weak evidence
- glpD (BSU09300), aerobic glycerol-3-phosphate dehydrogenase: weak evidence
- glpF (BSU09280), glycerol uptake facilitator protein: weak evidence
- glpK (BSU09290), glycerol kinase: weak evidence

Repressed targets (249):
- yxaM (BSU39930), MFS transporter: weak evidence
- rok (BSU14240), repressor rok: weak evidence
- yerI (BSU06640), hypothetical protein: weak evidence
- epsO (BSU34220), pyruvyl transferase EpsO: weak evidence
- ctaB2 (BSU14880), protoheme IX farnesyltransferase 2: weak evidence
- yncM (BSU17690), hypothetical protein: weak evidence
- yvrP (BSU33280), efflux system protein YvrP: weak evidence
- albD (BSU37400), antilisterial bacteriocin subtilosin biosynthesis protein AlbD: weak evidence
- yxbD (BSU39870), hypothetical protein: weak evidence
- epsM (BSU34240), acetyltransferase EpsM: weak evidence
- yoaW (BSU18780), hypothetical protein: weak evidence
- abrB (BSU00370), transition state regulatory protein AbrB: weak evidence
- ydeJ (BSU05220), lipoprotein: weak evidence
- yxbB (BSU39890), hypothetical protein: weak evidence
- ctaF (BSU14920), cytochrome c oxidase subunit 4B: weak evidence
- ctaG (BSU14930), cytochrome c oxidase assembly factor CtaG: weak evidence
- ctaD (BSU14900), cytochrome c oxidase subunit 1: weak evidence
- ctaE (BSU14910), cytochrome c oxidase subunit 3: weak evidence
- ctaC (BSU14890), cytochrome c oxidase subunit 2: weak evidence
- ywqC (BSU36260), capsular polysaccharide biosynthesis protein YwqC: weak evidence
- sunS (BSU21450), sublancin glycosyltransferase; phage SPbeta: weak evidence
- ywqF (BSU36230), UDP-glucose 6-dehydrogenase YwqF: weak evidence
- ywqE (BSU36240), tyrosine-protein phosphatase YwqE: weak evidence
- ywqD (BSU36250), maintenance protein tyrosine kinase involved in biofilm formation: weak evidence
- yrpD (BSU26820), hypothetical protein: weak evidence
- yjdB (BSU11990), hypothetical protein: weak evidence
- sboA (BSU37350), subtilosin-A: weak evidence
- ymzB (BSU17240), hypothetical protein: weak evidence
- phrK (BSU18920), phosphatase RapK inhibitor: weak evidence
- phrH (BSU06839), inhibitor of regulatory cascade: weak evidence
- sboX (BSU37360), bacteriocin-like protein SboX: weak evidence
- spoIIAB (BSU23460), anti-sigma F factor: weak evidence
- phrE (BSU25840), phosphatase RapE inhibitor: weak evidence
- ctaB1 (BSU12080), minor protoheme IX farnesyltransferase 1 (heme O synthase): weak evidence
- asnH (BSU39920), asparagine synthetase 2: weak evidence
- ydjF (BSU06180), phage shock protein A homolog regulator; prophage region 3: weak evidence
- ydjI (BSU06210), hypothetical protein: weak evidence
- ydjH (BSU06200), hypothetical protein: weak evidence
- rocG (BSU37790), catabolic NAD-specific glutamate dehydrogenase RocG: weak evidence
- rocA (BSU37780), 1-pyrroline-5-carboxylate dehydrogenase: weak evidence
- rocB (BSU37770), arginine utilization protein RocB: weak evidence
- rocC (BSU37760), amino acid permease RocC: weak evidence
- ybdZ (BSU31959), hypothetical protein: weak evidence
- yjcM (BSU11910), hypothetical protein: weak evidence
- pksM (BSU17200), polyketide synthase PksM: weak evidence
- gudD (BSU02490), glucarate dehydratase: weak evidence
- yflA (BSU07750), transporter: weak evidence
- pksN (BSU17210), polyketide synthase PksN: weak evidence
- ywoF (BSU36460), hypothetical protein: weak evidence
- ybdO (BSU02050), hypothetical protein: weak evidence
- ybdN (BSU02040), hypothetical protein: weak evidence
- gudP (BSU02480), glucarate transporter: weak evidence
- ydeH (BSU05200), membrane protein: weak evidence
- spoVG (BSU00490), septation protein SpoVG: weak evidence
- yocH (BSU19210), cell wall-binding protein YocH: weak evidence
- yxbC (BSU39880), hypothetical protein: weak evidence
- pksC (BSU17100), polyketide biosynthesis malonyl CoA-acyl carrier protein transacylase PksC: weak evidence
- yheH (BSU09720), multidrug resistance ABC transporter ATP-binding/permease protein YheH: weak evidence
- yheI (BSU09710), multidrug resistance ABC transporter ATP-binding/permease protein YheI: weak evidence
- yheJ (BSU09700), hypothetical protein: weak evidence
- yocD (BSU19170), carboxypeptidase YocD: weak evidence
- ppsA (BSU18340), plipastatin synthase subunit A: weak evidence
- ntdR (BSU10560), transcriptional regulator of the ntd operon (NtdR-NTD) (recent HGT island): weak evidence
- qcrB (BSU22550), menaquinol-cytochrome c reductase cytochrome b subunit: weak evidence
- acpK (BSU17130), polyketide biosynthesis acyl-carrier-protein AcpK: weak evidence
- ywbF (BSU38340), transporter: weak evidence
- bacD (BSU37710), alanine-anticapsin ligase BacD: weak evidence
- bacE (BSU37700), bacilysin exporter BacE: weak evidence
- bacB (BSU37730), bacilysin biosynthesis protein BacB: weak evidence
- yolA (BSU21540), hypothetical protein: weak evidence
- sigG (BSU15330), RNA polymerase sigma-G factor: weak evidence
- sigF (BSU23450), RNA polymerase sigma-F factor: weak evidence
- yweA (BSU37800), hypothetical protein: weak evidence
- bdbA (BSU21460), disulfide bond formation protein A: weak evidence
- bdbB (BSU21440), disulfide bond formation protein B: weak evidence
- besA (BSU32010), ferri-bacillibactin esterase BesA: weak evidence
- yvnA (BSU35050), HTH-type transcriptional regulator YvnA: weak evidence
- pksJ (BSU17180), polyketide synthase PksJ: weak evidence
- sipW (BSU24630), signal peptidase I W: weak evidence
- sigW (BSU01730), RNA polymerase sigma factor SigW: weak evidence
- spoIIGA (BSU15310), sporulation sigma-E factor-processing peptidase: weak evidence
- sdpC (BSU33770), precursor of killing factor SdpC: weak evidence
- yobO (BSU19030), phage-related protein YobO: weak evidence
- dhbE (BSU31980), 2,3-dihydroxybenzoate-AMP ligase: weak evidence
- pksF (BSU17140), polyketide biosynthesis malonyl-ACP decarboxylase PksF: weak evidence
- pksG (BSU17150), polyketide biosynthesis 3-hydroxy-3-methylglutaryl-ACP synthase PksG: weak evidence
- pksD (BSU17110), polyketide biosynthesis acyltransferase homolog PksD: weak evidence
- pksE (BSU17120), polyketide biosynthesis protein PksE: weak evidence
- dhbF (BSU31960), dimodular nonribosomal peptide synthase: weak evidence
- rpmGB (BSU00990), ribosomal protein L33: weak evidence
- pksH (BSU17160), polyketide biosynthesis enoyl-CoA hydratase PksH: weak evidence
- yddT (BSU05100), hypothetical protein: weak evidence
- dhbB (BSU31970), isochorismatase: weak evidence
- dhbC (BSU31990), isochorismate synthase DhbC: weak evidence
- pksL (BSU17190), polyketide synthase PksL: weak evidence
- dhbA (BSU32000), 2,3-dihydro-2,3-dihydroxybenzoate dehydrogenase: weak evidence
- xynC (BSU18150), glucuronoxylanase XynC: weak evidence
- skfE (BSU01950), SkfA peptide export ATP-binding protein SkfE: weak evidence
- skfF (BSU01960), bacteriocin-SkfA transport system permease SkfF: weak evidence
- skfG (BSU01970), hypothetical protein: weak evidence
- yxeD (BSU39590), hypothetical protein: weak evidence
- skfA (BSU01910), sporulation-killing factor SkfA: weak evidence
- skfB (BSU01920), hypothetical protein: weak evidence
- skfC (BSU01935), sporulation-killing factor biosynthesis protein SkfC: weak evidence
- yvgO (BSU33410), stress response protein YvgO: weak evidence
- skfH (BSU01980), thioredoxin: weak evidence
- ynzD (BSU17920), aspartyl-phosphate phosphatase YnzD: weak evidence
- ycbJ (BSU02520), hypothetical protein: weak evidence
- pksR (BSU17220), polyketide synthase PksR: weak evidence
- yvcA (BSU34850), lipoprotein: weak evidence
- tlpA (BSU31250), methyl-accepting chemotaxis protein TlpA: weak evidence
- ycbC (BSU02460), 5-dehydro-4-deoxyglucarate dehydratase: weak evidence
- ydjG (BSU06190), hypothetical protein: weak evidence
- ycbG (BSU02500), GntR family transcriptional regulator: weak evidence
- ycbD (BSU02470), aldehyde dehydrogenase YcbD: weak evidence
- comK (BSU10420), competence transcription factor: weak evidence
- sinI (BSU24600), SinR antagonist SinI: weak evidence
- yokI (BSU21580), hypothetical protein: weak evidence
- yorD (BSU20420), stress response protein SCP1: weak evidence
- yokJ (BSU21570), hypothetical protein: weak evidence
- yokL (BSU21550), N-acetyltransferase YokL: weak evidence
- pbpH (BSU13980), penicillin-binding enzyme for formation of rod-shaped peptidoglycan cell wall: weak evidence
- nprE (BSU14700), bacillolysin: weak evidence
- epsN (BSU34230), pyridoxal phosphate-dependent aminotransferase EpsN: weak evidence
- rsiW (BSU01740), anti-sigma-W factor RsiW: weak evidence
- epsL (BSU34250), sugar transferase EpsL: weak evidence
- yxnB (BSU39910), hypothetical protein: weak evidence
- epsJ (BSU34280), glycosyltransferase EpsJ: weak evidence
- epsK (BSU34265), membrane protein EpsK: weak evidence
- epsH (BSU34300), glycosyltransferase EpsH: weak evidence
- epsI (BSU34290), pyruvyl transferase EpsI: weak evidence
- epsF (BSU34320), glycosyltransferase EpsF: weak evidence
- epsG (BSU34310), transmembrane protein EpsG: weak evidence
- epsD (BSU34340), glycosyltransferase EpsD: weak evidence
- epsE (BSU34330), glycosyltransferase EpsE: weak evidence
- ykuV (BSU14230), thiol-disulfide oxidoreductase: weak evidence
- ykuU (BSU14220), thioredoxin: weak evidence
- yfmJ (BSU07450), NADP-dependent oxidoreductase YfmJ: weak evidence
- yfmI (BSU07460), MFS transporter: weak evidence
- sunT (BSU21470), sublancin-168-processing and transport ATP-binding protein SunT: weak evidence
- yknY (BSU14360), ABC transporter ATP-binding protein: weak evidence
- yknW (BSU14340), hypothetical protein: weak evidence
- ymaE (BSU17250), hypothetical protein: weak evidence
- yqxM (BSU24640), hypothetical protein: weak evidence
- yfmG (BSU07480), hypothetical protein: weak evidence
- yphF (BSU22810), hypothetical protein: weak evidence
- garD (BSU02510), D-galactarate dehydratase: weak evidence
- yloA (BSU15640), hypothetical protein: weak evidence
- yqxJ (BSU25880), hypothetical protein: weak evidence
- yqxI (BSU25890), hypothetical protein: weak evidence
- bacA (BSU37740), bacilysin biosynthesis protein BacA: weak evidence
- antE (BSU25220), protein AntE: weak evidence
- ylbA (BSU14940), hypothetical protein: weak evidence
- yqcG (BSU25860), hypothetical protein: weak evidence
- yqcF (BSU25870), hypothetical protein: weak evidence
- yscB (BSU28890), hypothetical protein: weak evidence
- ywbE (BSU38350), hypothetical protein: weak evidence
- yphE (BSU22820), hypothetical protein: weak evidence
- pnbA (BSU34390), para-nitrobenzyl esterase: weak evidence
- mcpA (BSU31240), methyl-accepting chemotaxis protein McpA: weak evidence
- pksI (BSU17170), polyketide biosynthesis enoyl-CoA isomerase PksI: weak evidence
- yveK (BSU34370), modulator of protein tyrosine kinase EpsB involved in biofilm matrix formation: weak evidence
- yveL (BSU34360), protein tyrosine kinase involved in biofilm matrix formation: weak evidence
- sunA (BSU21480), bacteriocin sublancin-168: weak evidence
- ywcE (BSU38130), spore morphogenesis and germination protein YwcE: weak evidence
- yvmC (BSU35070), hypothetical protein: weak evidence
- yydG (BSU40170), peptide biosynthesis protein YydG: weak evidence
- yomJ (BSU21340), membrane protein: weak evidence
- yxbA (BSU39900), hypothetical protein: weak evidence
- ycdA (BSU02780), lipoprotein: weak evidence
- cccA (BSU25190), cytochrome c-550: weak evidence
- xynD (BSU18160), arabinoxylan arabinofuranohydrolase: weak evidence
- yoqM (BSU20580), hypothetical protein: weak evidence
- yknX (BSU14350), efflux system component YknX: weak evidence
- spo0E (BSU13640), aspartyl-phosphate phosphatase Spo0E: weak evidence
- yvzA (BSU34830), hypothetical protein: weak evidence
- sigE (BSU15320), RNA polymerase sigma-E factor: weak evidence
- sinR (BSU24610), XRE family transcriptional regulator: weak evidence
- dacF (BSU23480), D-alanyl-D-alanine carboxypeptidase DacF: weak evidence
- yhaQ (BSU09890), Na+-dependent efflux ABC transporter (ATP-binding protein): weak evidence
- phy (BSU19800), 3-phytase: weak evidence
- yxzE (BSU38790), hypothetical protein: weak evidence
- ywfG (BSU37690), aspartate aminotransferase: weak evidence
- BSU07735, hypothetical protein: weak evidence
- cypX (BSU35060), cytochrome P450 CypX: weak evidence
- ylaE (BSU14750), hypothetical protein: weak evidence
- yrzI (BSU27190), hypothetical protein: weak evidence
- aprE (BSU10300), subtilisin E: weak evidence
- qcrC (BSU22540), menaquinol-cytochrome c reductase cytochrome b/c subunit: weak evidence
- qcrA (BSU22560), menaquinol-cytochrome c reductase iron-sulfur subunit: weak evidence
- estA (BSU02700), lipase EstA: weak evidence
- yhaP (BSU09900), Na+-dependent exporter (ABC permease): weak evidence
- albA (BSU37370), antilisterial bacteriocin subtilosin biosynthesis protein AlbA: weak evidence
- albC (BSU37390), ABC transporter ATP-binding protein: weak evidence
- albB (BSU37380), antilisterial bacteriocin subtilosin biosynthesis protein AlbB: weak evidence
- albE (BSU37410), antilisterial bacteriocin subtilosin biosynthesis protein AlbE: weak evidence
- csn (BSU26890), chitosanase: weak evidence
- albG (BSU37430), antilisterial bacteriocin subtilosin biosynthesis protein AlbG: weak evidence
- albF (BSU37420), zinc protease AlbF: weak evidence
- rapK (BSU18910), response regulator aspartate phosphatase K: weak evidence
- rapH (BSU06830), response regulator aspartate phosphatase H: weak evidence
- yjdG (BSU12040), N-acetyltransferase YjdG: weak evidence
- ppsE (BSU18300), plipastatin synthase subunit E: weak evidence
- ppsD (BSU18310), plipastatin synthase subunit D: weak evidence
- yqzG (BSU24650), hypothetical protein: weak evidence
- yvqJ (BSU33140), MFS transporter: weak evidence
- ppsC (BSU18320), plipastatin synthase subunit C: weak evidence
- ppsB (BSU18330), plipastatin synthase subunit B: weak evidence
- yxaL (BSU39940), hypothetical protein: weak evidence
- ybaJ (BSU01510), methyltransferase: weak evidence
- sdpR (BSU33790), transcriptional repressor SdpR: weak evidence
- secE (BSU01000), preprotein translocase subunit SecE: weak evidence
- yxaJ (BSU39950), hypothetical protein: weak evidence
- tasA (BSU24620), spore coat protein N: weak evidence
- yuaB (BSU31080), hypothetical protein: weak evidence
- yxaB (BSU40030), general stress protein 30: weak evidence
- bdhA (BSU06240), (r,r)-butanediol dehydrogenase: weak evidence
- sdpA (BSU33750), sporulation-delaying protein SdpA: weak evidence
- slrR (BSU34380), HTH-type transcriptional regulator SlrR: weak evidence
- bsn (BSU32540), extracellular ribonuclease: weak evidence
- sdpB (BSU33760), sporulation-delaying protein SdpB: weak evidence
- yknZ (BSU14370), ABC transporter permease: weak evidence
- glxK (BSU40040), glycerate kinase: weak evidence
- epsC (BSU34350), polysaccharide biosynthesis protein EpsC: weak evidence
- sdpI (BSU33780), immunity protein SdpI: weak evidence
- yqaP (BSU26230), hypothetical protein: weak evidence
- yvcB (BSU34840), hypothetical protein: weak evidence
- spoIIAA (BSU23470), anti-sigma F factor antagonist: weak evidence
- yokK (BSU21560), hypothetical protein: weak evidence
- bacC (BSU37720), bacilysin biosynthesis oxidoreductase: weak evidence
- yflD (BSU07720), hypothetical protein: weak evidence
- ybfQ (BSU02330), hypothetical protein: weak evidence
- ybfP (BSU02320), AraC family transcriptional regulator: weak evidence
- yvrO (BSU33270), ABC transporter ATP-binding protein: weak evidence
- yvrN (BSU33260), ABC transporter permease: weak evidence
- ylqB (BSU15960), hypothetical protein: weak evidence
- yolC (BSU21520), hypothetical protein: weak evidence
- ycnJ (BSU03950), copper transport protein YcnJ: weak evidence
- ycnK (BSU03960), DeoR family transcriptional regulator: weak evidence
- ycnI (BSU03940), hypothetical protein: weak evidence
- yddJ (BSU04990), hypothetical protein: weak evidence
- yydF (BSU40180), hypothetical protein: weak evidence
- cwlS (BSU19410), D-gamma-glutamyl-meso-diaminopimelic acid endopeptidase CwlS: weak evidence
- sigH (BSU00980), RNA polymerase sigma-H factor: weak evidence
- yydJ (BSU40140), peptide export permease protein YydJ: weak evidence
- yolB (BSU21530), hypothetical protein: weak evidence
- yydH (BSU40160), peptide zinc metalloprotease protein YydH: weak evidence
- yydI (BSU40150), peptide export ATP-binding protein YydI: weak evidence
- ybfO (BSU02310), hydrolase YbfO: weak evidence

Regulator gene: BSU00370, transcriptional regulator for transition state genes (AbrB-SurF)
